centromere protein U
KEGG ortholog K11513
Symbol: MLF1IP, CENPU

Functional classification
KEGG Orthology (KO) > Brite Hierarchies > Protein families: genetic information processing > Chromosome and associated proteins
Chromosome and associated proteins > Eukaryotic type > Centromeric chromatin formation proteins > Kinetochore proteins > Centromere proteins

Genes in model organisms
Homo sapiens (human): CENPU
Mus musculus (house mouse): Cenpu
Rattus norvegicus (rat): Cenpu
Danio rerio (zebrafish): cenpu

References
Izuta H et al. Comprehensive analysis of the ICEN (Interphase Centromere Complex) components enriched in the CENP-A chromatin of human cells. Genes Cells 11:673-84 (2006) doi:10.1111/j.1365-2443.2006.00969.x
